Organism: Stutzerimonas stutzeri (strain A1501) (Pseudomonas stutzeri)

Sub-pathway: 3-deoxy-D-manno-octulosonate from D-ribulose 5-phosphate
Step 2 of 3: 2-dehydro-3-deoxyphosphooctonate aldolase, gene kdsA (PST_1556), UniProt A4VJU0, EC 2.5.1.55
  D-arabinose 5-phosphate + phosphoenolpyruvate + H2O = 3-deoxy-alpha-D-manno-2-octulosonate-8-phosphate + phosphate [RHEA:14053]
  Location: Cytoplasm
  Evidence for the pathway: by sequence model

Pathway: 3-deoxy-D-manno-octulosonate biosynthesis (carbohydrate biosynthesis) in Stutzerimonas stutzeri (strain A1501) (Pseudomonas stutzeri).
